Caption: In uncompensated insulin resistance (upper panel), signalling via the PI3K pathway is diminished, glucose uptake by the cell via GLUT-4 transporters is reduced, suppression of gluconeogenesis is reduced and glucose levels rise. In compensated insulin resistance (lower panel), the pancreas responds to the rise in glucose levels with increased insulin secretion, insulin levels rise, signalling through the PI3K pathway is restored and cell glucose uptake and gluconeogenesis are normalized. However, the increased insulin concentrations increase signalling via the kinases of the MAPK pathway {p21Ras, Raf, MEK [MAPK/ERK (extracellular-signal-regulated kinase) kinase] and ERK} to increase cell proliferation and survival.
Paper: Insulin resistance and hyperinsulinaemia in the development and progression of cancer. Ian F. Godsland. Clin Sci (Lond). 2009 Nov 23;118(Pt 5):315-332. PMC2782313, F2
Pathway figure: Insulin resistance and hyperinsulinaemia in the development and progression of cancer
